Pathway figure: Key genes in the taxol biosynthetic pathway
Paper: Diversity of endophytic fungi and screening of fungal paclitaxel producer from Anglojap yew, Taxus x media. Zhi-Qiang Xiong, et al. BMC Microbiol. 2013;13:71-71. PMC3618195, Figure 1
